Curated chemical-gene interactions, Comparative Toxicogenomics Database
Organism: Homo sapiens

The compound results in increased expression of mRNA:
- ANGPTL4, CALML5, CAT, CES1, DCT, ENO2, FBXO10, FBXO4, GPX1, GSTA4, GSTT2, GSTT2B, HK2, HK2P1, PFKFB3, PON2, PRDX3, PRDX5, RBP1, SERPINB4, SLC2A3, TGM5, UBE2D3, UBE2D3P1 (PMID 18047607)

The compound results in decreased expression of mRNA:
- ANGPTL4, AP1S3, ARHGDIB, ARPC4, CCT5, CDKL1, DIAPH2, ODC1, PPP1R9A, RBP1, SERPINA3, SLC2A3, SLC7A5, SNX5, SOD2, TTLL3, TUBB, TUBBP1, TUBBP2, TUBGCP3 (PMID 18047607)

Interactions in context:
- FCN1 protein binds to the compound (PMID 11012776)
- the compound inhibits the reaction [TNF results in increased expression of ICAM1 protein] (PMID 16431966)

Effects on cell and tissue processes:
- [sodium arsenite affects carbohydrate metabolic process] which results in decreased abundance of the compound, in Hep G2 Cells (PMID 38734222)
- [[Polystyrenes results in increased abundance of Microplastics] which affects metabolic process] which results in decreased abundance of the compound, in Liver, Epithelial Cells, Cell Line, Transformed (PMID 38065500)
- [Cantharidin affects regulation of cellular metabolic process] which results in decreased abundance of the compound, in Hepatocytes, Cell Line (PMID 32726682)

Compound: Acetylglucosamine (MeSH D000117)
